Organism: Homo sapiens

Ligands in cell-cell communication lists:
1. CD244 (Natural killer cell receptor 2B4): listed by Cellinker (via LIANA), NicheNet v2
2. IGSF21 (Immunoglobulin superfamily member 21): listed by Cellinker (via LIANA), NicheNet v2

Receptor: IYD
Protein name: Iodotyrosine deiodinase 1